A drug

[Properties]
* Formula: C6362H9862N1712O1995S42
* Exact mass: 143509.1148
* Mol weight: 143597.46
* Type: Peptide Monoclonal antibody
* Sequence: (Heavy chain) QVQLVESGGG VVQPGRSLRL DCKASGITFS NSGMHWVRQA PGKGLEWVAV IWYDGSKRYY ADSVKGRFTI SRDNSKNTLF LQMNSLRAED TAVYYCATND DYWGQGTLVT VSSASTKGPS VFPLAPCSRS TSESTAALGC LVKDYFPEPV TVSWNSGALT SGVHTFPAVL QSSGLYSLSS VVTVPSSSLG TKTYTCNVDH KPSNTKVDKR VESKYGPPCP PCPAPEFLGG PSVFLFPPKP KDTLMISRTP EVTCVVVDVS QEDPEVQFNW YVDGVEVHNA KTKPREEQFN STYRVVSVLT VLHQDWLNGK EYKCKVSNKG LPSSIEKTIS KAKGQPREPQ VYTLPPSQEE MTKNQVSLTC LVKGFYPSDI AVEWESNGQP ENNYKTTPPV LDSDGSFFLY SRLTVDKSRW QEGNVFSCSV MHEALHNHYT QKSLSLSLGK (Light chain) EIVLTQSPAT LSLSPGERAT LSCRASQSVS SYLAWYQQKP GQAPRLLIYD ASNRATGIPA RFSGSGSGTD FTLTISSLEP EDFAVYYCQQ SSNWPRTFGQ GTKVEIKRTV AAPSVFIFPP SDEQLKSGTA SVVCLLNNFY PREAKVQWKV DNALQSGNSQ ESVTEQDSKD STYSLSSTLT LSKADYEKHK VYACEVTHQG LSSPVTKSFN RGEC (Disulfide bridge: H22-H96, H127-L214, H140-H196, H219-H'219, H222-H'222, H254-H314, H360-H418, H'22-H'96, H'127-L'214, H'140-H'196, H'254-H'314, H'360-H'418, L-23-L88, L134-L194, L'23-L'88, L'134-L'194)

[Efficacy]
* Antineoplastic, Immune checkpoint inhibitor, Anti-PD-1 antibody

[Diseases]
* Melanoma
* Non-small cell lung cancer
* Small cell lung cancer
* Malignant pleural mesothelioma
* Renal cell carcinoma
* Hodgkin lymphoma
* Squamous cell carcinoma of the head and neck
* Urothelial carcinoma
* Colorectal cancer (MSI-H or dMMR)
* Hepatocellular carcinoma
* Esophageal squamous cell carcinoma
* Gastric cancer
* Esophageal adenocarcinoma

[Targets]
* PDCD1 (PD1, CD279)

[Pathways of the targets]
* Cell adhesion molecule (CAM) interaction (hsa04514)
* T cell receptor signaling pathway (hsa04660)
* PD-L1 expression and PD-1 checkpoint pathway in cancer (hsa05235)

[Class]
* Antineoplastic
* DG02938  Immune checkpoint inhibitor

This drug is Nivolumab (USAN/INN).
KEGG drug D10316
Also called: Nivolumab (genetical recombination) (JAN); Opdivo (TN)

[Classification]
* Anatomical Therapeutic Chemical (ATC) classification > L ANTINEOPLASTIC AND IMMUNOMODULATING AGENTS > L01 ANTINEOPLASTIC AGENTS > L01F MONOCLONAL ANTIBODIES AND ANTIBODY DRUG CONJUGATES > L01FF PD-1/PD-L1 (Programmed cell death protein 1/death ligand 1) inhibitors > L01FF01 Nivolumab
* USP drug classification > Antineoplastics > Monoclonal Antibody/Antibody-Drug Conjugate > Anti-PD1 Antibodies > Nivolumab
* Therapeutic category of drugs in Japan > 4  Agents affecting cellular function > 42  Antineoplastics > 429  Miscellaneous > 4291  Other Antitumors
* Drug groups > Antineoplastic > DG02938  Immune checkpoint inhibitor
* Drug classes > Antineoplastic > DG02938  Immune checkpoint inhibitor
* Target-based classification of drugs > Cell surface molecules and ligands > Other cell surface molecules > Immune checkpoints > PDCD1 (PD1, CD279)
* New drug approvals in the USA [br08319.html] > New molecular entities and new therapeutic biological products
* New drug approvals in Europe [br08329.html] > European public assessment reports (EPAR) authorised medicine
* New drug approvals in Japan [br08318.html] > Drugs with new active ingredients
* New drug approvals in the USA, Europe and Japan [br08328.html] > Approval dates by FDA, EMA and PMDA
* Pharmacogenomic biomarkers [br08341.html] > Somatic variations in targeted cancer therapies

[Comment]
* Therapeutic category: 4291
* ATC code: L01FF01
* Product: D10316<JP/US>
* Product (mixture): D12334<US>

[Cross-references]
* CAS: 946414-94-4
* PubChem: 163312346
